Malonyl-CoA biosynthesis in Chloroflexus aurantiacus (strain ATCC 29366 / DSM 635 / J-10-fl)

Class: Lipid metabolism

Sub-pathway: malonyl-CoA from acetyl-CoA
Step 1 of 1: Acetyl-coenzyme A carboxylase carboxyl transferase subunit beta, gene accD (Caur_1648), UniProt A9WBQ9, EC 2.1.3.15
  N(6)-carboxybiotinyl-L-lysyl-[protein] + acetyl-CoA = N(6)-biotinyl-L-lysyl-[protein] + malonyl-CoA [RHEA:54728]
  Cofactors: Zn(2+)
  Location: Cytoplasm
  Evidence for the pathway: by sequence model
